Glycerol degradation via glycerol kinase pathway in Staphylococcus aureus (strain MSSA476)

Class: Polyol metabolism

Sub-pathway: sn-glycerol 3-phosphate from glycerol
Step 1 of 1: Glycerol kinase, gene glpK (SAS1233), UniProt Q6G9R3, EC 2.7.1.30
  glycerol + ATP = sn-glycerol 3-phosphate + ADP + H(+) [RHEA:21644]
  Regulation: Activated by phosphorylation and inhibited by fructose 1,6-bisphosphate (FBP).
  Function: Key enzyme in the regulation of glycerol uptake and metabolism. Catalyzes the phosphorylation of glycerol to yield sn-glycerol 3-phosphate.
  Evidence for the pathway: by sequence model

Sub-pathway: glycerone phosphate from sn-glycerol 3-phosphate (aerobic route)
Step 1 of 1: Aerobic glycerol-3-phosphate dehydrogenase, gene glpD (SAS1234), UniProt Q6G9R2, EC 1.1.5.3
  a quinone + sn-glycerol 3-phosphate = dihydroxyacetone phosphate + a quinol [RHEA:18977]
  Cofactors: FAD
  Location: Cytoplasm
